Organism: Saccharomyces cerevisiae S288C
EC: 4.2.1.96
General function: Involved in 4-alpha-hydroxytetrahydrobiopterin dehydratase activity
Specific function: (6R)-6-(L-erythro-1,2-dihydroxypropyl)- 5,6,7,8-tetrahydro-4a-hydroxypterin = (6R)-6-(L-erythro-1,2- dihydroxypropyl)-7,8-dihydro-6H-pterin + H(2)O

## Metabolites
Dihydrobiopterin; (6R)-6-(l-erythro-1,2-dihydroxypropyl)-5,6,7,8-tetrahydro-4a-hydroxypterin

## Gene Ontology
Function: lyase activity; carbon-oxygen lyase activity; hydro-lyase activity; 4-alpha-hydroxytetrahydrobiopterin dehydratase activity; catalytic activity
Process: biosynthetic process; cellular biosynthetic process; heterocycle biosynthetic process; pteridine and derivative biosynthetic process; tetrahydrobiopterin biosynthetic process; metabolic process

## References
PMID 8091229, PMID 17322287, PMID 14562106

Protein: Putative pterin-4-alpha-carbinolamine dehydratase (YHL018W, UniProt P38744); also called PHS, 4-alpha-hydroxy-tetrahydropterin dehydratase, Pterin carbinolamine dehydratase, PCD